SP3 (Homo sapiens): relations recorded in PhosphoSitePlus

SP3 has its phosphorylation controlled by MAPK1 [PMID 17685427, 18669648, 19690332, 20068231, 20363803, 21406692 and 14 more]; MAPK3 [PMID 17685427, 18669648, 19690332, 20068231, 20363803, 21406692 and 14 more].
SP3 has its state changed by MAPK1 [PMID 17685427, 18669648, 19690332, 20068231, 20363803, 21406692 and 14 more]; MAPK3 [PMID 17685427, 18669648, 19690332, 20068231, 20363803, 21406692 and 14 more].